MNXR205726: reaction in the MetaNetX namespace

Reaction: 3-Phosphopolynucleotide + H2O = Polynucleotide + 2 H(+) + phosphate
Mass and charge balanced.

The same reaction in each source database:
- VMH HMR_9506: Water + 3-Phosphopolynucleotide => 2 h + hydrogenphosphate + Polynucleotide
